Kinetic measurements of one enzymatic reaction
Escherichia coli: adenine phosphoribosyltransferase (EC 2.4.2.7), apt (P69503). Source: Adenine phosphoribosyltransferase in Mycoplasma mycoides and Escherichia coli (PMID 4562405).
  reverse direction; rate law Ordered Bi Bi; pH 7.7, 37 °C; concentration(Adenine) 2.5e-07 to 2.2e-05 M, concentration(5-Phospho-alpha-D-ribose 1-diphosphate) 2.8e-06 to 6.5e-05 M, Km(5-Phospho-alpha-D-ribose 1-diphosphate) 1e-05 M, Km(Adenine) 1.3e-06 M
  reverse direction; rate law Competitive product inhibition; pH 7.7, 37 °C; Ki(AMP) 2.6e-05 M
Homo sapiens: adenine phosphoribosyltransferase (EC 2.4.2.7), APRT (P07741). Source: Adenine phosphoribosyltransferase (PMID 692402).
  reverse direction; tissue erythrocyte; rate law Michaelis-Menten; pH 7.4, 37 °C; Km(5-Phospho-alpha-D-ribose 1-diphosphate) 6e-06 M, concentration(5-Phospho-alpha-D-ribose 1-diphosphate) 0 to 0.001 M, Vmax 0.0001597 katal g^-1, concentration(Adenine) 0.0003 M
  reverse direction; tissue erythrocyte; rate law Michaelis-Menten; pH 7.4, 37 °C; Vmax 0.0001597 katal g^-1, concentration(5-Phospho-alpha-D-ribose 1-diphosphate) 0.001 M, Km(Adenine) 0.00014 M, concentration(Adenine) 0 to 0.0003 M
Mycoplasma mycoides: adenine phosphoribosyltransferase (EC 2.4.2.7), apt (Q6MTD4). Source: Adenine phosphoribosyltransferase in Mycoplasma mycoides and Escherichia coli (PMID 4562405).
  reverse direction; rate law Hill Cooperativity; pH 7.7, 37 °C; concentration(Adenine) 5e-06 M, concentration(5-Phospho-alpha-D-ribose 1-diphosphate) 7.8e-06 to 6.5e-05 M, Hill coefficient(5-Phospho-alpha-D-ribose 1-diphosphate) 2.1
  reverse direction; rate law Hill Cooperativity; pH 7, 37 °C; Hill coefficient(5-Phospho-alpha-D-ribose 1-diphosphate) 1, concentration(Adenine) 5e-06 M, concentration(5-Phospho-alpha-D-ribose 1-diphosphate) 7.8e-06 to 6.5e-05 M
  reverse direction; rate law Hill Cooperativity; pH 8.15, 37 °C; concentration(Adenine) 5e-06 M, Hill coefficient(5-Phospho-alpha-D-ribose 1-diphosphate) 2, concentration(5-Phospho-alpha-D-ribose 1-diphosphate) 7.8e-06 to 6.5e-05 M
  reverse direction; rate law Hill Cooperativity with product inhibition; pH 7.7, 37 °C; concentration(AMP) 2e-05 M, concentration(Adenine) 0 to 5e-06 M, Hill coefficient(5-Phospho-alpha-D-ribose 1-diphosphate) 2, concentration(5-Phospho-alpha-D-ribose 1-diphosphate) 0 to 6.5e-05 M
  reverse direction; pH 7.7, 37 °C; Km(Adenine) 3e-07 M, concentration(5-Phospho-alpha-D-ribose 1-diphosphate) 3.9e-05 to 6.5e-05 M, concentration(Adenine) 1.8e-07 to 5.7e-06 M
Rattus norvegicus: adenine phosphoribosyltransferase (EC 2.4.2.7).
  reverse direction; rate law Michaelis-Menten; pH 7.4, 37 °C; Vmax 1.667e-11 to 3.333e-11 mol/s, Km(Adenine) 9e-07 to 2e-06 M, concentration(5-Phospho-alpha-D-ribose 1-diphosphate) 0.0005 M, concentration(Adenine) 3.5e-07 to 4.25e-06 M
  reverse direction; rate law Competitive inhibition; 37 °C; Ki(Guanine) 0.007 M
  reverse direction; rate law Competitive inhibition; 37 °C; Ki(Hypoxanthine) 0.004 M
  reverse direction; rate law Competitive inhibition; 37 °C; Ki(Inosine) 2e-05 M
  reverse direction; rate law Competitive inhibition; 37 °C; Ki(Adenosine) 0.00035 M
  reverse direction; rate law Competitive inhibition; 37 °C; Ki(Cytidine) 0.00039 M
  reverse direction; rate law Competitive inhibition; 37 °C; Ki(Uridine) 5e-06 M
  reverse direction; rate law Competitive inhibition; 37 °C; Ki(Deoxyguanosine) 5e-06 M
  reverse direction; rate law Competitive inhibition; 37 °C; Ki(Thymidine) 0.00042 M
  reverse direction; rate law Competitive inhibition; 37 °C; Ki(Cytochalasin B) 1.5e-05 M
Rattus norvegicus: adenine phosphoribosyltransferase (EC 2.4.2.7), Aprt (P36972). Source: Purine and pyrimidine transport by cultured Novikoff cells. Specificities and mechanism of transport and relationship to phosphoribosylation (PMID 168203).
  reverse direction; tissue Novikoff hepatoma cell; rate law Michaelis-Menten; 37 °C; Vmax 2.333e-12 to 3.167e-12 mol/s, Km(Adenine) 3e-05 to 4e-05 M
  reverse direction; tissue Novikoff hepatoma cell; inhibited by Guanosine; rate law Competitive inhibition; 37 °C; Ki(Guanosine) 3e-05 M
  reverse direction; tissue Novikoff hepatoma cell; inhibited by Deoxyinosine; rate law Competitive inhibition; 37 °C; Ki(Deoxyinosine) 5e-06 M
  reverse direction; tissue Novikoff hepatoma cell; inhibited by Deoxyadenosine; rate law Competitive inhibition; 37 °C; Ki(Deoxyadenosine) 0.00015 M
  reverse direction; tissue Novikoff hepatoma cell; inhibited by Dipyridamole; rate law Competitive inhibition; 37 °C; Ki(Dipyridamole) 4e-05 M
Triticum aestivum: adenine phosphoribosyltransferase (EC 2.4.2.7), APT1 (Q43199). Source: Metabolism of cytokinin: phosphoribosylation of cytokinin bases by adenine phosphoribosyltransferase from wheat germ (PMID 7092211).
  reverse direction; tissue germ; cofactor Mg2+; rate law Michaelis-Menten; pH 7.5, 37 °C; concentration(Adenine) 1e-07 to 0.0001 M, Vmax/Km(Adenine) 0.009167 l g^-1 s^-1, concentration(Mg2+) 0.005 M, concentration(unknown compound) 0.09 to 0.35 mg/ml, Km(Adenine) 7.4e-05 M, concentration(5-Phospho-alpha-D-ribose 1-diphosphate) 0.0006 M, Vmax 0.0006833 mol s^-1 g^-1
  reverse direction; tissue germ; cofactor Mg2+; rate law Michaelis-Menten; pH 7.5, 37 °C; Vmax 0.0002167 mol s^-1 g^-1, Km(5-Phospho-alpha-D-ribose 1-diphosphate) 1.5e-05 M, concentration(Mg2+) 0.005 M, concentration(Adenine) 3.6e-05 M, concentration(unknown compound) 0.09 to 0.35 mg/ml, concentration(5-Phospho-alpha-D-ribose 1-diphosphate) 0.0006 M

Reaction: Diphosphate + AMP <-> Adenine + 5-Phospho-alpha-D-ribose 1-diphosphate (SABIO-RK)